Organism: Mus musculus
Source: Phospho.ELM

Substrates and sites (7):
- Mcm3ap (minichromosome maintenance complex component 3 associated protein): S502 VVIFWHKKKISPSKKLFPLKE; PMID 11526238
- Mdm2 (MDM2 proto-oncogene): T216 SSSSSSESTETPSHQDLDDGV; PMID 11359766
- Myod1 (myogenic differentiation 1): S200 EHYSGDSDASSPRSNCSDGMM; PMID 10082583, 10942602
- P25976: S389 MLNINKKQTTSPASKKPSQEG; PMID 11698641
- Mcm4 (minichromosome maintenance complex component 4): S3 MSSPASTPSRRSS; T19 SRRSSRRGRVTPTQSLRSEES; S53 STGELLPMPTSPGADLQSPPA; PMID 11454864, 16519687
- E2f5 (E2F transcription factor 5): T251 QPSSQSSTSVTPQKSTMAAQN; PMID 10783242
- Mybl2 (Myb proto-oncogene like 2): T267 PVPADLGEVRTPEPPESLKRE; S283 SLKREYQEFSSPETSLPYKWV; S396 RSSRGELIPISPSTEFGGSGI; T408 STEFGGSGIGTPPSVLKRQKK; T443 LSFLDSCNSLTPKSTPVKTLP; T447 DSCNSLTPKSTPVKTLPFSPS; S455 KSTPVKTLPFSPSQFLNFWNK; T490 PVCSQKVVVTTPLHRDKTPLH; T497 VVTTPLHRDKTPLHQKYPSSE; T519 LPDQKYSMDNTPHTPTPFKNA; T522 QKYSMDNTPHTPTPFKNALEK; T524 YSMDNTPHTPTPFKNALEKYG; S581 KQKRKPGLRRSPIKKVRKSLA; PMID 10593981, 10095772, 9840932, 11264176

Kinase or kinase group: CDK2 (cyclin dependent kinase 2)
